Source: MiMeDB, the Microbial Metabolites Database

Reactions (main precursor => main product)
CL(10:0/16:0/22:1(11Z)/24:1(9Z)) => 2-MLCL(10:0/0:0/22:1(11Z)/24:1(9Z)); enzyme: Cardiolipin-specific deacylase 1, mitochondrial; found in 2 microbes, among them Saccharomyces cerevisiae, Schizosaccharomyces pombe; source RHEA
CL(10:0/16:0/22:1(9Z)/22:1(11Z)) => 2-MLCL(22:1(9Z)/22:1(11Z)/10:0/0:0); enzyme: Cardiolipin-specific deacylase 1, mitochondrial; found in 2 microbes, among them Saccharomyces cerevisiae, Schizosaccharomyces pombe; source RHEA
CL(10:0/16:0/22:1(9Z)/22:1(9Z)) => 2-MLCL(22:1(9Z)/22:1(9Z)/10:0/0:0); enzyme: Cardiolipin-specific deacylase 1, mitochondrial; found in 2 microbes, among them Saccharomyces cerevisiae, Schizosaccharomyces pombe; source RHEA
CL(10:0/16:0/22:1(9Z)/24:0) => 2-MLCL(10:0/0:0/22:1(9Z)/24:0); enzyme: Cardiolipin-specific deacylase 1, mitochondrial; found in 2 microbes, among them Saccharomyces cerevisiae, Schizosaccharomyces pombe; source RHEA
CL(10:0/16:0/22:1(9Z)/24:1(11Z)) => 2-MLCL(10:0/0:0/22:1(9Z)/24:1(11Z)); enzyme: Cardiolipin-specific deacylase 1, mitochondrial; found in 2 microbes, among them Saccharomyces cerevisiae, Schizosaccharomyces pombe; source RHEA
CL(10:0/16:0/22:1(9Z)/24:1(9Z)) => 2-MLCL(10:0/0:0/22:1(9Z)/24:1(9Z)); enzyme: Cardiolipin-specific deacylase 1, mitochondrial; found in 2 microbes, among them Saccharomyces cerevisiae, Schizosaccharomyces pombe; source RHEA
CL(10:0/16:0/23:1(11Z)/23:1(11Z)) => 2-MLCL(23:1(11Z)/23:1(11Z)/10:0/0:0); enzyme: Cardiolipin-specific deacylase 1, mitochondrial; found in 2 microbes, among them Saccharomyces cerevisiae, Schizosaccharomyces pombe; source RHEA
CL(10:0/16:0/23:1(11Z)/23:1(9Z)) => 2-MLCL(23:1(11Z)/23:1(9Z)/10:0/0:0); enzyme: Cardiolipin-specific deacylase 1, mitochondrial; found in 2 microbes, among them Saccharomyces cerevisiae, Schizosaccharomyces pombe; source RHEA
CL(10:0/16:0/23:1(9Z)/23:1(11Z)) => 2-MLCL(23:1(9Z)/23:1(11Z)/10:0/0:0); enzyme: Cardiolipin-specific deacylase 1, mitochondrial; found in 2 microbes, among them Saccharomyces cerevisiae, Schizosaccharomyces pombe; source RHEA
CL(10:0/16:0/23:1(9Z)/23:1(9Z)) => 2-MLCL(23:1(9Z)/23:1(9Z)/10:0/0:0); enzyme: Cardiolipin-specific deacylase 1, mitochondrial; found in 2 microbes, among them Saccharomyces cerevisiae, Schizosaccharomyces pombe; source RHEA
CL(10:0/16:1(11Z)/16:1(11Z)/18:0) => 2-MLCL(10:0/0:0/16:1(11Z)/18:0); enzyme: Cardiolipin-specific deacylase 1, mitochondrial; found in 2 microbes, among them Saccharomyces cerevisiae, Schizosaccharomyces pombe; source RHEA
CL(10:0/16:1(11Z)/16:1(11Z)/18:1(11Z)) => 2-MLCL(10:0/0:0/16:1(11Z)/18:1(11Z)); enzyme: Cardiolipin-specific deacylase 1, mitochondrial; found in 2 microbes, among them Saccharomyces cerevisiae, Schizosaccharomyces pombe; source RHEA
CL(10:0/16:1(11Z)/16:1(11Z)/18:1(9Z)) => 2-MLCL(10:0/0:0/16:1(11Z)/18:1(9Z)); enzyme: Cardiolipin-specific deacylase 1, mitochondrial; found in 2 microbes, among them Saccharomyces cerevisiae, Schizosaccharomyces pombe; source RHEA
CL(10:0/16:1(11Z)/16:1(11Z)/20:0) => 2-MLCL(10:0/0:0/16:1(11Z)/20:0); enzyme: Cardiolipin-specific deacylase 1, mitochondrial; found in 2 microbes, among them Saccharomyces cerevisiae, Schizosaccharomyces pombe; source RHEA
CL(10:0/16:1(11Z)/16:1(11Z)/20:1(11Z)) => 2-MLCL(10:0/0:0/16:1(11Z)/20:1(11Z)); enzyme: Cardiolipin-specific deacylase 1, mitochondrial; found in 2 microbes, among them Saccharomyces cerevisiae, Schizosaccharomyces pombe; source RHEA
CL(10:0/16:1(11Z)/16:1(11Z)/20:1(13Z)) => 2-MLCL(10:0/0:0/16:1(11Z)/20:1(13Z)); enzyme: Cardiolipin-specific deacylase 1, mitochondrial; found in 2 microbes, among them Saccharomyces cerevisiae, Schizosaccharomyces pombe; source RHEA
CL(10:0/16:1(11Z)/16:1(11Z)/22:0) => 2-MLCL(10:0/0:0/16:1(11Z)/22:0); enzyme: Cardiolipin-specific deacylase 1, mitochondrial; found in 2 microbes, among them Saccharomyces cerevisiae, Schizosaccharomyces pombe; source RHEA
CL(10:0/16:1(11Z)/16:1(11Z)/22:1(11Z)) => 2-MLCL(10:0/0:0/16:1(11Z)/22:1(11Z)); enzyme: Cardiolipin-specific deacylase 1, mitochondrial; found in 2 microbes, among them Saccharomyces cerevisiae, Schizosaccharomyces pombe; source RHEA
CL(10:0/16:1(11Z)/16:1(11Z)/22:1(9Z)) => 2-MLCL(10:0/0:0/16:1(11Z)/22:1(9Z)); enzyme: Cardiolipin-specific deacylase 1, mitochondrial; found in 2 microbes, among them Saccharomyces cerevisiae, Schizosaccharomyces pombe; source RHEA
CL(10:0/16:1(11Z)/16:1(11Z)/24:0) => 2-MLCL(10:0/0:0/16:1(11Z)/24:0); enzyme: Cardiolipin-specific deacylase 1, mitochondrial; found in 2 microbes, among them Saccharomyces cerevisiae, Schizosaccharomyces pombe; source RHEA
CL(10:0/16:1(11Z)/16:1(11Z)/24:1(11Z)) => 2-MLCL(10:0/0:0/16:1(11Z)/24:1(11Z)); enzyme: Cardiolipin-specific deacylase 1, mitochondrial; found in 2 microbes, among them Saccharomyces cerevisiae, Schizosaccharomyces pombe; source RHEA
CL(10:0/16:1(11Z)/16:1(11Z)/24:1(9Z)) => 2-MLCL(10:0/0:0/16:1(11Z)/24:1(9Z)); enzyme: Cardiolipin-specific deacylase 1, mitochondrial; found in 2 microbes, among them Saccharomyces cerevisiae, Schizosaccharomyces pombe; source RHEA
CL(10:0/16:1(11Z)/16:1(11Z)/26:0) => 2-MLCL(10:0/0:0/16:1(11Z)/26:0); enzyme: Cardiolipin-specific deacylase 1, mitochondrial; found in 2 microbes, among them Saccharomyces cerevisiae, Schizosaccharomyces pombe; source RHEA
CL(10:0/16:1(11Z)/16:1(11Z)/26:1(11Z)) => 2-MLCL(10:0/0:0/16:1(11Z)/26:1(11Z)); enzyme: Cardiolipin-specific deacylase 1, mitochondrial; found in 2 microbes, among them Saccharomyces cerevisiae, Schizosaccharomyces pombe; source RHEA
CL(10:0/16:1(11Z)/16:1(11Z)/28:0) => 2-MLCL(10:0/0:0/16:1(11Z)/28:0); enzyme: Cardiolipin-specific deacylase 1, mitochondrial; found in 2 microbes, among them Saccharomyces cerevisiae, Schizosaccharomyces pombe; source RHEA
CL(10:0/16:1(11Z)/16:1(11Z)/28:1(11Z)) => 2-MLCL(10:0/0:0/16:1(11Z)/28:1(11Z)); enzyme: Cardiolipin-specific deacylase 1, mitochondrial; found in 2 microbes, among them Saccharomyces cerevisiae, Schizosaccharomyces pombe; source RHEA
CL(10:0/16:1(11Z)/16:1(11Z)/30:0) => 2-MLCL(10:0/0:0/16:1(11Z)/30:0); enzyme: Cardiolipin-specific deacylase 1, mitochondrial; found in 2 microbes, among them Saccharomyces cerevisiae, Schizosaccharomyces pombe; source RHEA
CL(10:0/16:1(11Z)/16:1(9Z)/18:0) => 2-MLCL(10:0/0:0/16:1(9Z)/18:0); enzyme: Cardiolipin-specific deacylase 1, mitochondrial; found in 2 microbes, among them Saccharomyces cerevisiae, Schizosaccharomyces pombe; source RHEA
CL(10:0/16:1(11Z)/16:1(9Z)/18:1(11Z)) => 2-MLCL(10:0/0:0/16:1(9Z)/18:1(11Z)); enzyme: Cardiolipin-specific deacylase 1, mitochondrial; found in 2 microbes, among them Saccharomyces cerevisiae, Schizosaccharomyces pombe; source RHEA
CL(10:0/16:1(11Z)/16:1(9Z)/18:1(9Z)) => 2-MLCL(10:0/0:0/16:1(9Z)/18:1(9Z)); enzyme: Cardiolipin-specific deacylase 1, mitochondrial; found in 2 microbes, among them Saccharomyces cerevisiae, Schizosaccharomyces pombe; source RHEA
CL(10:0/16:1(11Z)/16:1(9Z)/20:0) => 2-MLCL(10:0/0:0/16:1(9Z)/20:0); enzyme: Cardiolipin-specific deacylase 1, mitochondrial; found in 2 microbes, among them Saccharomyces cerevisiae, Schizosaccharomyces pombe; source RHEA
CL(10:0/16:1(11Z)/16:1(9Z)/20:1(11Z)) => 2-MLCL(10:0/0:0/16:1(9Z)/20:1(11Z)); enzyme: Cardiolipin-specific deacylase 1, mitochondrial; found in 2 microbes, among them Saccharomyces cerevisiae, Schizosaccharomyces pombe; source RHEA
CL(10:0/16:1(11Z)/16:1(9Z)/20:1(13Z)) => 2-MLCL(10:0/0:0/16:1(9Z)/20:1(13Z)); enzyme: Cardiolipin-specific deacylase 1, mitochondrial; found in 2 microbes, among them Saccharomyces cerevisiae, Schizosaccharomyces pombe; source RHEA
CL(10:0/16:1(11Z)/16:1(9Z)/22:0) => 2-MLCL(10:0/0:0/16:1(9Z)/22:0); enzyme: Cardiolipin-specific deacylase 1, mitochondrial; found in 2 microbes, among them Saccharomyces cerevisiae, Schizosaccharomyces pombe; source RHEA
CL(10:0/16:1(11Z)/16:1(9Z)/22:1(11Z)) => 2-MLCL(10:0/0:0/16:1(9Z)/22:1(11Z)); enzyme: Cardiolipin-specific deacylase 1, mitochondrial; found in 2 microbes, among them Saccharomyces cerevisiae, Schizosaccharomyces pombe; source RHEA
CL(10:0/16:1(11Z)/16:1(9Z)/22:1(9Z)) => 2-MLCL(10:0/0:0/16:1(9Z)/22:1(9Z)); enzyme: Cardiolipin-specific deacylase 1, mitochondrial; found in 2 microbes, among them Saccharomyces cerevisiae, Schizosaccharomyces pombe; source RHEA
CL(10:0/16:1(11Z)/16:1(9Z)/24:0) => 2-MLCL(10:0/0:0/16:1(9Z)/24:0); enzyme: Cardiolipin-specific deacylase 1, mitochondrial; found in 2 microbes, among them Saccharomyces cerevisiae, Schizosaccharomyces pombe; source RHEA
CL(10:0/16:1(11Z)/16:1(9Z)/24:1(11Z)) => 2-MLCL(10:0/0:0/16:1(9Z)/24:1(11Z)); enzyme: Cardiolipin-specific deacylase 1, mitochondrial; found in 2 microbes, among them Saccharomyces cerevisiae, Schizosaccharomyces pombe; source RHEA
CL(10:0/16:1(11Z)/16:1(9Z)/24:1(9Z)) => 2-MLCL(10:0/0:0/16:1(9Z)/24:1(9Z)); enzyme: Cardiolipin-specific deacylase 1, mitochondrial; found in 2 microbes, among them Saccharomyces cerevisiae, Schizosaccharomyces pombe; source RHEA
CL(10:0/16:1(11Z)/16:1(9Z)/26:0) => 2-MLCL(10:0/0:0/16:1(9Z)/26:0); enzyme: Cardiolipin-specific deacylase 1, mitochondrial; found in 2 microbes, among them Saccharomyces cerevisiae, Schizosaccharomyces pombe; source RHEA
CL(10:0/16:1(11Z)/16:1(9Z)/26:1(11Z)) => 2-MLCL(10:0/0:0/16:1(9Z)/26:1(11Z)); enzyme: Cardiolipin-specific deacylase 1, mitochondrial; found in 2 microbes, among them Saccharomyces cerevisiae, Schizosaccharomyces pombe; source RHEA
CL(10:0/16:1(11Z)/16:1(9Z)/28:0) => 2-MLCL(10:0/0:0/16:1(9Z)/28:0); enzyme: Cardiolipin-specific deacylase 1, mitochondrial; found in 2 microbes, among them Saccharomyces cerevisiae, Schizosaccharomyces pombe; source RHEA
CL(10:0/16:1(11Z)/16:1(9Z)/28:1(11Z)) => 2-MLCL(10:0/0:0/16:1(9Z)/28:1(11Z)); enzyme: Cardiolipin-specific deacylase 1, mitochondrial; found in 2 microbes, among them Saccharomyces cerevisiae, Schizosaccharomyces pombe; source RHEA
CL(10:0/16:1(11Z)/16:1(9Z)/30:0) => 2-MLCL(10:0/0:0/16:1(9Z)/30:0); enzyme: Cardiolipin-specific deacylase 1, mitochondrial; found in 2 microbes, among them Saccharomyces cerevisiae, Schizosaccharomyces pombe; source RHEA
CL(10:0/16:1(11Z)/18:0/18:0) => 2-MLCL(10:0/0:0/18:0/18:0); enzyme: Cardiolipin-specific deacylase 1, mitochondrial; found in 2 microbes, among them Saccharomyces cerevisiae, Schizosaccharomyces pombe; source RHEA
CL(10:0/16:1(11Z)/18:0/18:1(11Z)) => 2-MLCL(10:0/0:0/18:0/18:1(11Z)); enzyme: Cardiolipin-specific deacylase 1, mitochondrial; found in 2 microbes, among them Saccharomyces cerevisiae, Schizosaccharomyces pombe; source RHEA
CL(10:0/16:1(11Z)/18:0/18:1(9Z)) => 2-MLCL(10:0/0:0/18:0/18:1(9Z)); enzyme: Cardiolipin-specific deacylase 1, mitochondrial; found in 2 microbes, among them Saccharomyces cerevisiae, Schizosaccharomyces pombe; source RHEA
CL(10:0/16:1(11Z)/18:0/20:0) => 2-MLCL(10:0/0:0/18:0/20:0); enzyme: Cardiolipin-specific deacylase 1, mitochondrial; found in 2 microbes, among them Saccharomyces cerevisiae, Schizosaccharomyces pombe; source RHEA
CL(10:0/16:1(11Z)/18:0/20:1(11Z)) => 2-MLCL(10:0/0:0/18:0/20:1(11Z)); enzyme: Cardiolipin-specific deacylase 1, mitochondrial; found in 2 microbes, among them Saccharomyces cerevisiae, Schizosaccharomyces pombe; source RHEA
CL(10:0/16:1(11Z)/18:0/20:1(13Z)) => 2-MLCL(10:0/0:0/18:0/20:1(13Z)); enzyme: Cardiolipin-specific deacylase 1, mitochondrial; found in 2 microbes, among them Saccharomyces cerevisiae, Schizosaccharomyces pombe; source RHEA
CL(10:0/16:1(11Z)/18:0/22:0) => 2-MLCL(10:0/0:0/18:0/22:0); enzyme: Cardiolipin-specific deacylase 1, mitochondrial; found in 2 microbes, among them Saccharomyces cerevisiae, Schizosaccharomyces pombe; source RHEA
CL(10:0/16:1(11Z)/18:0/22:1(11Z)) => 2-MLCL(10:0/0:0/18:0/22:1(11Z)); enzyme: Cardiolipin-specific deacylase 1, mitochondrial; found in 2 microbes, among them Saccharomyces cerevisiae, Schizosaccharomyces pombe; source RHEA
CL(10:0/16:1(11Z)/18:0/22:1(9Z)) => 2-MLCL(10:0/0:0/18:0/22:1(9Z)); enzyme: Cardiolipin-specific deacylase 1, mitochondrial; found in 2 microbes, among them Saccharomyces cerevisiae, Schizosaccharomyces pombe; source RHEA
CL(10:0/16:1(11Z)/18:0/24:0) => 2-MLCL(10:0/0:0/18:0/24:0); enzyme: Cardiolipin-specific deacylase 1, mitochondrial; found in 2 microbes, among them Saccharomyces cerevisiae, Schizosaccharomyces pombe; source RHEA
CL(10:0/16:1(11Z)/18:0/24:1(11Z)) => 2-MLCL(10:0/0:0/18:0/24:1(11Z)); enzyme: Cardiolipin-specific deacylase 1, mitochondrial; found in 2 microbes, among them Saccharomyces cerevisiae, Schizosaccharomyces pombe; source RHEA
CL(10:0/16:1(11Z)/18:0/24:1(9Z)) => 2-MLCL(10:0/0:0/18:0/24:1(9Z)); enzyme: Cardiolipin-specific deacylase 1, mitochondrial; found in 2 microbes, among them Saccharomyces cerevisiae, Schizosaccharomyces pombe; source RHEA
CL(10:0/16:1(11Z)/18:0/26:0) => 2-MLCL(10:0/0:0/18:0/26:0); enzyme: Cardiolipin-specific deacylase 1, mitochondrial; found in 2 microbes, among them Saccharomyces cerevisiae, Schizosaccharomyces pombe; source RHEA
CL(10:0/16:1(11Z)/18:0/26:1(11Z)) => 2-MLCL(10:0/0:0/18:0/26:1(11Z)); enzyme: Cardiolipin-specific deacylase 1, mitochondrial; found in 2 microbes, among them Saccharomyces cerevisiae, Schizosaccharomyces pombe; source RHEA
CL(10:0/16:1(11Z)/18:0/28:0) => 2-MLCL(10:0/0:0/18:0/28:0); enzyme: Cardiolipin-specific deacylase 1, mitochondrial; found in 2 microbes, among them Saccharomyces cerevisiae, Schizosaccharomyces pombe; source RHEA
CL(10:0/16:1(11Z)/18:0/28:1(11Z)) => 2-MLCL(10:0/0:0/18:0/28:1(11Z)); enzyme: Cardiolipin-specific deacylase 1, mitochondrial; found in 2 microbes, among them Saccharomyces cerevisiae, Schizosaccharomyces pombe; source RHEA
CL(10:0/16:1(11Z)/18:1(11Z)/18:1(11Z)) => 2-MLCL(10:0/0:0/18:1(11Z)/18:1(11Z)); enzyme: Cardiolipin-specific deacylase 1, mitochondrial; found in 2 microbes, among them Saccharomyces cerevisiae, Schizosaccharomyces pombe; source RHEA
CL(10:0/16:1(11Z)/18:1(11Z)/18:1(9Z)) => 2-MLCL(10:0/0:0/18:1(11Z)/18:1(9Z)); enzyme: Cardiolipin-specific deacylase 1, mitochondrial; found in 2 microbes, among them Saccharomyces cerevisiae, Schizosaccharomyces pombe; source RHEA
CL(10:0/16:1(11Z)/18:1(11Z)/20:0) => 2-MLCL(10:0/0:0/18:1(11Z)/20:0); enzyme: Cardiolipin-specific deacylase 1, mitochondrial; found in 2 microbes, among them Saccharomyces cerevisiae, Schizosaccharomyces pombe; source RHEA
CL(10:0/16:1(11Z)/18:1(11Z)/20:1(11Z)) => 2-MLCL(10:0/0:0/18:1(11Z)/20:1(11Z)); enzyme: Cardiolipin-specific deacylase 1, mitochondrial; found in 2 microbes, among them Saccharomyces cerevisiae, Schizosaccharomyces pombe; source RHEA
CL(10:0/16:1(11Z)/18:1(11Z)/20:1(13Z)) => 2-MLCL(10:0/0:0/18:1(11Z)/20:1(13Z)); enzyme: Cardiolipin-specific deacylase 1, mitochondrial; found in 2 microbes, among them Saccharomyces cerevisiae, Schizosaccharomyces pombe; source RHEA
CL(10:0/16:1(11Z)/18:1(11Z)/22:0) => 2-MLCL(10:0/0:0/18:1(11Z)/22:0); enzyme: Cardiolipin-specific deacylase 1, mitochondrial; found in 2 microbes, among them Saccharomyces cerevisiae, Schizosaccharomyces pombe; source RHEA
CL(10:0/16:1(11Z)/18:1(11Z)/22:1(11Z)) => 2-MLCL(10:0/0:0/18:1(11Z)/22:1(11Z)); enzyme: Cardiolipin-specific deacylase 1, mitochondrial; found in 2 microbes, among them Saccharomyces cerevisiae, Schizosaccharomyces pombe; source RHEA
CL(10:0/16:1(11Z)/18:1(11Z)/22:1(9Z)) => 2-MLCL(10:0/0:0/18:1(11Z)/22:1(9Z)); enzyme: Cardiolipin-specific deacylase 1, mitochondrial; found in 2 microbes, among them Saccharomyces cerevisiae, Schizosaccharomyces pombe; source RHEA
CL(10:0/16:1(11Z)/18:1(11Z)/24:0) => 2-MLCL(10:0/0:0/18:1(11Z)/24:0); enzyme: Cardiolipin-specific deacylase 1, mitochondrial; found in 2 microbes, among them Saccharomyces cerevisiae, Schizosaccharomyces pombe; source RHEA
CL(10:0/16:1(11Z)/18:1(11Z)/24:1(11Z)) => 2-MLCL(10:0/0:0/18:1(11Z)/24:1(11Z)); enzyme: Cardiolipin-specific deacylase 1, mitochondrial; found in 2 microbes, among them Saccharomyces cerevisiae, Schizosaccharomyces pombe; source RHEA
CL(10:0/16:1(11Z)/18:1(11Z)/24:1(9Z)) => 2-MLCL(10:0/0:0/18:1(11Z)/24:1(9Z)); enzyme: Cardiolipin-specific deacylase 1, mitochondrial; found in 2 microbes, among them Saccharomyces cerevisiae, Schizosaccharomyces pombe; source RHEA
CL(10:0/16:1(11Z)/18:1(11Z)/26:0) => 2-MLCL(10:0/0:0/18:1(11Z)/26:0); enzyme: Cardiolipin-specific deacylase 1, mitochondrial; found in 2 microbes, among them Saccharomyces cerevisiae, Schizosaccharomyces pombe; source RHEA
CL(10:0/16:1(11Z)/18:1(11Z)/26:1(11Z)) => 2-MLCL(10:0/0:0/18:1(11Z)/26:1(11Z)); enzyme: Cardiolipin-specific deacylase 1, mitochondrial; found in 2 microbes, among them Saccharomyces cerevisiae, Schizosaccharomyces pombe; source RHEA
CL(10:0/16:1(11Z)/18:1(11Z)/28:0) => 2-MLCL(10:0/0:0/18:1(11Z)/28:0); enzyme: Cardiolipin-specific deacylase 1, mitochondrial; found in 2 microbes, among them Saccharomyces cerevisiae, Schizosaccharomyces pombe; source RHEA
CL(10:0/16:1(11Z)/18:1(11Z)/28:1(11Z)) => 2-MLCL(10:0/0:0/18:1(11Z)/28:1(11Z)); enzyme: Cardiolipin-specific deacylase 1, mitochondrial; found in 2 microbes, among them Saccharomyces cerevisiae, Schizosaccharomyces pombe; source RHEA
CL(10:0/16:1(11Z)/18:1(9Z)/18:1(11Z)) => 2-MLCL(10:0/0:0/18:1(9Z)/18:1(11Z)); enzyme: Cardiolipin-specific deacylase 1, mitochondrial; found in 2 microbes, among them Saccharomyces cerevisiae, Schizosaccharomyces pombe; source RHEA
CL(10:0/16:1(11Z)/18:1(9Z)/18:1(9Z)) => 2-MLCL(10:0/0:0/18:1(9Z)/18:1(9Z)); enzyme: Cardiolipin-specific deacylase 1, mitochondrial; found in 2 microbes, among them Saccharomyces cerevisiae, Schizosaccharomyces pombe; source RHEA
CL(10:0/16:1(11Z)/18:1(9Z)/20:0) => 2-MLCL(10:0/0:0/18:1(9Z)/20:0); enzyme: Cardiolipin-specific deacylase 1, mitochondrial; found in 2 microbes, among them Saccharomyces cerevisiae, Schizosaccharomyces pombe; source RHEA
CL(10:0/16:1(11Z)/18:1(9Z)/20:1(11Z)) => 2-MLCL(10:0/0:0/18:1(9Z)/20:1(11Z)); enzyme: Cardiolipin-specific deacylase 1, mitochondrial; found in 2 microbes, among them Saccharomyces cerevisiae, Schizosaccharomyces pombe; source RHEA
CL(10:0/16:1(11Z)/18:1(9Z)/20:1(13Z)) => 2-MLCL(10:0/0:0/18:1(9Z)/20:1(13Z)); enzyme: Cardiolipin-specific deacylase 1, mitochondrial; found in 2 microbes, among them Saccharomyces cerevisiae, Schizosaccharomyces pombe; source RHEA

Reaction type: Deacylation